A KEGG ortholog group

This ortholog is outer spore wall protein.
KEGG ortholog K28945
Symbol: RRT8, LDS
